Pathway figure: Summary schematic of endocannabinoid signaling in the synapse
Paper: The Synaptic Interactions of Alcohol and the Endogenous Cannabinoid System. Sarah A. Wolfe, et al. Alcohol Res. 2022;42(1):03. PMC8843413, F1
Text mining of the figure suggests these Mus musculus genes: ac, Mal, nt, Faah

Caption: A simplified description of the subcellular distribution of components of the endocannabinoid pathway is shown. Components include the major enzymes involved in regulating endocannabinoid levels (fatty acid amide hydrolase [FAAH], N-acyl phosphatidylethanolamine [NAPE], NAPE-specific phospholipase D [NAPE-PLD], monoacylglycerol lipase [MAGL], and diacylglycerol lipase-alpha [DAGL-alpha]); major endocannabinoids (anandamide [AEA], 2-arachidonylglycerol [2-AG]); lipid precursors and metabolites (arachidonic acid [AA], 2-acylglycerol [AG], diacylglycerol [DAG], and ethanolamine [EtNH2]); cannabinoid receptor 1 (CB1); neurotransmitter (NT); and major signaling cascade mediators downstream of CB1 activity (mitogen-activated protein kinases [MAPK], adenylate cyclase [AC], and calcium [Ca2+] signaling). Endocannabinoids signal in a retrograde manner to activate presynaptic CB1, which mediates signaling mechanisms that influence synaptic transmission and neurotransmitter release.
